Organism: Eremothecium gossypii (strain ATCC 10895 / CBS 109.51 / FGSC 9923 / NRRL Y-1056) (Yeast) (Ashbya gossypii)

Member: Chitobiosyldiphosphodolichol beta-mannosyltransferase, gene ALG1 (ADL338C), UniProt Q75BA5, EC 2.4.1.142
  an N,N'-diacetylchitobiosyl-diphospho-di-trans,poly-cis-dolichol + GDP-alpha-D-mannose => a beta-D-Man-(1->4)-beta-D-GlcNAc-(1->4)-alpha-D-GlcNAc-diphospho-di-trans,poly-cis-dolichol + GDP + H(+) [RHEA:13865]
  Location: Endoplasmic reticulum membrane; Single-pass membrane protein
  Evidence for the pathway: by similarity
Member: Dol-P-Glc:Glc(2)Man(9)GlcNAc(2)-PP-Dol alpha-1,2-glucosyltransferase, gene ALG10 (ADL138C), UniProt Q75AQ8, EC 2.4.1.256
  an alpha-D-Glc-(1->3)-alpha-D-Glc-(1->3)-alpha-D-Man-(1->2)-alpha-D-Man-(1->2)-alpha-D-Man-(1->3)-[alpha-D-Man-(1->2)-alpha-D-Man-(1->3)-[alpha-D-Man-(1->2)-alpha-D-Man-(1->6)]-alpha-D-Man-(1->6)]-beta-D-Man-(1->4)-beta-D-GlcNAc-(1->4)-alpha-D-GlcNAc-diphospho-di-trans,poly-cis-dolichol + a di-trans,poly-cis-dolichyl beta-D-glucosyl phosphate => a alpha-D-Glc-(1->2)-alpha-D-Glc-(1->3)-alpha-D-Glc-(1->3)-alpha-D-Man-(1->2)-alpha-D-Man-(1->2)-alpha-D-Man-(1->3)-[alpha-D-Man-(1->2)-alpha-D-Man-(1->3)-[alpha-D-Man-(1->2)-alpha-D-Man-(1->6)]-alpha-D-Man-(1->6)]-beta-D-Man-(1->4)-beta-D-GlcNAc-(1->4)-alpha-D-GlcNAc-diphospho-di-trans,poly-cis-dolichol + a di-trans,poly-cis-dolichyl phosphate + H(+) [RHEA:29543]
  Location: Endoplasmic reticulum membrane; Multi-pass membrane protein
  Function: Dol-P-Glc:Glc(2)Man(9)GlcNAc(2)-PP-Dol alpha-1,2-glucosyltransferase that operates in the biosynthetic pathway of dolichol-linked oligosaccharides, the glycan precursors employed in protein asparagine (N)-glycosylation. The assembly of dolichol-linked oligosaccharides begins on the cytosolic side of the endoplasmic reticulum membrane and finishes in its lumen. The sequential addition of sugars to dolichol pyrophosphate produces dolichol-linked oligosaccharides containing fourteen sugars, including two GlcNAcs, nine mannoses and three glucoses. Once assembled, the oligosaccharide is transferred from the lipid to nascent proteins by oligosaccharyltransferases. In the lumen of the endoplasmic reticulum, adds the third and last glucose residue from dolichyl phosphate glucose (Dol-P-Glc) onto the lipid-linked oligosaccharide intermediate Glc(2)Man(9)GlcNAc(2)-PP-Dol to produce Glc(3)Man(9)GlcNAc(2)-PP-Dol.
  Evidence for the pathway: by similarity
Member: GDP-Man:Man(3)GlcNAc(2)-PP-Dol alpha-1,2-mannosyltransferase, gene ALG11 (ADL235W), UniProt Q75B12, EC 2.4.1.131
  an alpha-D-Man-(1->3)-[alpha-D-Man-(1->6)]-beta-D-Man-(1->4)-beta-D-GlcNAc-(1->4)-alpha-D-GlcNAc-diphospho-di-trans,poly-cis-dolichol + 2 GDP-alpha-D-mannose => an alpha-D-Man-(1->2)-alpha-D-Man-(1->2)-alpha-D-Man-(1->3)-[alpha-D-Man-(1->6)]-beta-D-Man-(1->4)-beta-D-GlcNAc-(1->4)-alpha-D-GlcNAc-diphospho-di-trans,poly-cis-dolichol + 2 GDP + 2 H(+) [RHEA:29523]
  Location: Endoplasmic reticulum membrane; Single-pass membrane protein
  Function: GDP-Man:Man(3)GlcNAc(2)-PP-Dol alpha-1,2-mannosyltransferase that operates in the biosynthetic pathway of dolichol-linked oligosaccharides, the glycan precursors employed in protein asparagine (N)-glycosylation. The assembly of dolichol-linked oligosaccharides begins on the cytosolic side of the endoplasmic reticulum membrane and finishes in its lumen. The sequential addition of sugars to dolichol pyrophosphate produces dolichol-linked oligosaccharides containing fourteen sugars, including two GlcNAcs, nine mannoses and three glucoses. Once assembled, the oligosaccharide is transferred from the lipid to nascent proteins by oligosaccharyltransferases. Catalyzes, on the cytoplasmic face of the endoplasmic reticulum, the addition of the fourth and fifth mannose residues to the dolichol-linked oligosaccharide chain, to produce Man(5)GlcNAc(2)-PP-dolichol core oligosaccharide.
  Evidence for the pathway: by similarity
Member: Alpha-1,3/1,6-mannosyltransferase ALG2, gene ALG2 (AFL098W), UniProt Q755C1, EC 2.4.1.132, 2.4.1.257
  a beta-D-Man-(1->4)-beta-D-GlcNAc-(1->4)-alpha-D-GlcNAc-diphospho-di-trans,poly-cis-dolichol + GDP-alpha-D-mannose => an alpha-D-Man-(1->3)-beta-D-Man-(1->4)-beta-D-GlcNAc-(1->4)-alpha-D-GlcNAc-diphospho-di-trans,poly-cis-dolichol + GDP + H(+) [RHEA:29515]
  an alpha-D-Man-(1->3)-beta-D-Man-(1->4)-beta-D-GlcNAc-(1->4)-alpha-D-GlcNAc-diphospho-di-trans,poly-cis-dolichol + GDP-alpha-D-mannose => an alpha-D-Man-(1->3)-[alpha-D-Man-(1->6)]-beta-D-Man-(1->4)-beta-D-GlcNAc-(1->4)-alpha-D-GlcNAc-diphospho-di-trans,poly-cis-dolichol + GDP + H(+) [RHEA:29519]
  Location: Endoplasmic reticulum membrane; Multi-pass membrane protein
  Function: Mannosylates Man(2)GlcNAc(2)-dolichol diphosphate and Man(1)GlcNAc(2)-dolichol diphosphate to form Man(3)GlcNAc(2)-dolichol diphosphate.
  Evidence for the pathway: by similarity
Member: Dol-P-Man:Man(5)GlcNAc(2)-PP-Dol alpha-1,3-mannosyltransferase, gene ALG3 (AGL299C), UniProt Q751K5, EC 2.4.1.258
  an alpha-D-Man-(1->2)-alpha-D-Man-(1->2)-alpha-D-Man-(1->3)-[alpha-D-Man-(1->6)]-beta-D-Man-(1->4)-beta-D-GlcNAc-(1->4)-alpha-D-GlcNAc-diphospho-di-trans,poly-cis-dolichol + a di-trans,poly-cis-dolichyl beta-D-mannosyl phosphate => an alpha-D-Man-(1->2)-alpha-D-Man-(1->2)-alpha-D-Man-(1->3)-[alpha-D-Man-(1->3)-alpha-D-Man-(1->6)]-beta-D-Man-(1->4)-beta-D-GlcNAc-(1->4)-alpha-D-GlcNAc-diphospho-di-trans,poly-cis-dolichol + a di-trans,poly-cis-dolichyl phosphate + H(+) [RHEA:29527]
  Location: Endoplasmic reticulum membrane; Multi-pass membrane protein
  Evidence for the pathway: by similarity
Member: Dolichyl pyrophosphate Glc1Man9GlcNAc2 alpha-1,3-glucosyltransferase, gene ALG8 (ADR210C), UniProt Q759R3, EC 2.4.1.265
  an alpha-D-Glc-(1->3)-alpha-D-Man-(1->2)-alpha-D-Man-(1->2)-alpha-D-Man-(1->3)-[alpha-D-Man-(1->2)-alpha-D-Man-(1->3)-[alpha-D-Man-(1->2)-alpha-D-Man-(1->6)]-alpha-D-Man-(1->6)]-beta-D-Man-(1->4)-beta-D-GlcNAc-(1->4)-alpha-D-GlcNAc-diphospho-di-trans,poly-cis-dolichol + a di-trans,poly-cis-dolichyl beta-D-glucosyl phosphate => an alpha-D-Glc-(1->3)-alpha-D-Glc-(1->3)-alpha-D-Man-(1->2)-alpha-D-Man-(1->2)-alpha-D-Man-(1->3)-[alpha-D-Man-(1->2)-alpha-D-Man-(1->3)-[alpha-D-Man-(1->2)-alpha-D-Man-(1->6)]-alpha-D-Man-(1->6)]-beta-D-Man-(1->4)-beta-D-GlcNAc-(1->4)-alpha-D-GlcNAc-diphospho-di-trans,poly-cis-dolichol + a di-trans,poly-cis-dolichyl phosphate + H(+) [RHEA:31307]
  Location: Endoplasmic reticulum membrane; Multi-pass membrane protein
  Evidence for the pathway: by similarity
Member: Man(5)GlcNAc(2)-PP-dolichol translocation protein RFT1, gene RFT1 (AFR015W), UniProt Q754Q7
  Location: Endoplasmic reticulum membrane; Multi-pass membrane protein
  Function: Intramembrane glycolipid transporter that operates in the biosynthetic pathway of dolichol-linked oligosaccharides, the glycan precursors employed in protein asparagine (N)-glycosylation. The sequential addition of sugars to dolichol pyrophosphate produces dolichol-linked oligosaccharides containing fourteen sugars, including two GlcNAcs, nine mannoses and three glucoses. Once assembled, the oligosaccharide is transferred from the lipid to nascent proteins by oligosaccharyltransferases. The assembly of dolichol-linked oligosaccharides begins on the cytosolic side of the endoplasmic reticulum membrane and finishes in its lumen. RFT1 could mediate the translocation of the cytosolically oriented intermediate DolPP-GlcNAc2Man5, produced by ALG11, into the ER lumen where dolichol-linked oligosaccharides assembly continues. However, the intramembrane lipid transporter activity could not be confirmed in vitro.
  Evidence for the pathway: by similarity

Pathway: protein glycosylation (protein modification) in Eremothecium gossypii (strain ATCC 10895 / CBS 109.51 / FGSC 9923 / NRRL Y-1056) (Yeast) (Ashbya gossypii).
